SSN8
Saccharomyces cerevisiae S288C, Gene Ontology annotations (SGD)

Regulator gene: S000004970, cyclin-dependent protein serine/threonine kinase regulator SSN8

Targets (1):
- SSN3 (S000005963), cyclin-dependent serine/threonine protein kinase SSN3: target of cyclin-dependent protein serine/threonine kinase regulator activity, direct assay, PMID 7877695
